Pathway figure: Representation of the cross talk among different pathways under water-deficit conditions
Paper: Plant Organellar Proteomics in Response to Dehydration: Turning Protein Repertoire into Insights. Deepti B. Gupta, et al. Front Plant Sci. 2016;7:460. PMC4829595, FIGURE 3
Text mining of the figure suggests these Homo sapiens genes: TH, SNRK, LIPN

Caption: Representation of the cross talk among different pathways under water-deficit conditions. Dehydration stress leads to turgor imbalance and production of ROS. The turgor imbalance is mechanosensed, leading to modification in cytoskeleton proteins (lectins, actin, fibrillin) and sugars (mannose, aldolase) in turn leading to stretch-activation of ion channels (H+ ATPases, Ca2+) and activation of Ca2+/calmodulin signaling pathway. Wall sugars are mobilized and activate SnRK. Cell wall undergoes modifications like lignification and contraction. The stress is sensed by receptors (CBPK, WAKs, protein kinases, receptor kinases), which interact with GTPase. GTPase activates ABA and 14-3-3. Level of 14-3-3 increases with ROS production and parallely interacts and activates ABA and SnRK. 14-3-3 translocates to the nucleus and interacts with ACDH leading to choromatin remodeling and activation of transcription factors (AP2, DREB, RF2B, TLP). ABA interacts with the FCA receptors, and nuclear envelope protein SUN1 detects the ion channel activation owing to mechanosensing further leading to activation of TFs.
